One subsystem of Ankrah2021 - Genome scale metabolic model of Drosophila gut microbe Acetobacter pomorum (BioModels MODEL2002040003), a genome-scale metabolic model of Acetobacter pomorum: 4 reactions and 3 genes.

reaction | equation | compartment | EC | gene rule | PMID
Homoserine dehydrogenase (NADPH) | L-Aspartate 4-semialdehyde + H+ + NADPH -> L-Homoserine + NADP+ | cytoplasm | 1.1.1.3 | ApDm4_2153 | -
Homoserine kinase | ATP + L-Homoserine -> ADP + H+ + O-Phospho-L-homoserine | cytoplasm | 2.7.1.39 | ApDm4_1032 | -
Threonine synthase | H2O + O-Phospho-L-homoserine -> Phosphate + L-Threonine | cytoplasm | 4.2.3.1 | ApDm4_1607 | -
Homoserine dehydrogenase  NADH   irreversible | L-Aspartate 4-semialdehyde + H+ + NADH -> L-Homoserine + NAD+ | cytoplasm | 1.1.1.3 | ApDm4_2153 | -

Subsystem: Threonine biosynthesis